Smallbone2013 - Yeast metabolic model with modular rate law (BioModels BIOMD0000000472): Pentose and glucuronate interconversions
Organism: Saccharomyces cerevisiae S288C
2 reactions.
The model assigns no subsystems; reactions are grouped by the KEGG pathway of their KEGG reaction, so a group may be only a fragment of its pathway.

reaction | equation | compartment | EC | gene rule | PMID
ribulose 5-phosphate 3-epimerase | D-xylulose 5-phosphate ⇌ D-ribulose 5-phosphate | cell | - | - | -
UTP-glucose-1-phosphate uridylyltransferase | D-glucose 1-phosphate + UTP ⇌ diphosphate + UDP-D-glucose | cell | - | - | -